UDP-3-O-(beta-hydroxymyristoyl)-N-acetylglucosamine (cpd02886) in ModelSEED biochemistry

formula C31H51N3O19P2, charge -2, mass 831.0; SMILES CCCCCCCCCCC[C@@H](O)CC(=O)O[C@H]1[C@H](O)[C@@H](CO)O[C@H](OP(=O)([O-])OP(=O)([O-])OC[C@H]2O[C@@H](n3ccc(=O)[nH]c3=O)[C@H](O)[C@@H]2O)[C@@H]1NC(C)=O; InChIKey TZSJGZGYQDNRRX-MPLCHSTDSA-L

Synonyms: UDP-3-O-(3-hydroxymyristoyl)-N-acetylglucosamine; UDP-3-O-(3-hydroxytetradecanoyl)-N-acetylglucosamine; UDP-3-O-[(3R)-3-hydroxymyristoyl]-N-acetyl-alpha-D-glucosamine; UDP-3-O-[(3R)-3-hydroxymyristoyl]-N-acetylglucosamine; UDP-3-O-[(3R)-3-hydroxymyristoyl]-N-alpha-acetylglucosamine; UDP-3-O-[(3R)-3-hydroxytetradecanoyl]-N-acetyl-alpha-D-glucosamine; UDP-3-O-[(3R)-3-hydroxytetradecanoyl]-N-acetylglucosamine dianion

KEGG C04738; MetaCyc UDP-OHMYR-ACETYLGLUCOSAMINE; ChEBI 61494; BiGG u3aga

Formed in:
- UDP-N-acetylglucosamine + H+ + HMA <=> UDP-3-O-(beta-hydroxymyristoyl)-N-acetylglucosamine + ACP (rxn06729, EC 2.3.1.129)
- UDP-N-acetylglucosamine + 3-hydroxyacyl-acp <=> UDP-3-O-(beta-hydroxymyristoyl)-N-acetylglucosamine + ACP (rxn12334)
- UDP-3-O-(beta-hydroxymyristoyl)-N-acetylglucosamine [outside] <=> UDP-3-O-(beta-hydroxymyristoyl)-N-acetylglucosamine [inside] (rxn29914)
- UDP-N-acetylglucosamine + (3R)-hydroxytetradecanoyl-[ACP] <=> UDP-3-O-(beta-hydroxymyristoyl)-N-acetylglucosamine + ACP (rxn48869)
Consumed in:
- H2O + UDP-3-O-(beta-hydroxymyristoyl)-N-acetylglucosamine <=> Acetate + UDP-3-O-(beta-hydroxymyristoyl)-D-glucosamine (rxn03146, EC 3.5.1.108)